Activation of the Nrf2/ARE signaling pathway protects against palmitic acid-induced renal tubular epithelial cell injury by ameliorating mitochondrial reactive oxygen species-mediated mitochondrial dysfunction
Activation of the Nrf2/ARE signaling pathway protects against palmitic acid-induced renal tubular epithelial cell injury by ameliorating mitochondrial reactive oxygen species-mediated mitochondrial dysfunction. Xu-shun Jiang, et al. Front Med (Lausanne). 2022;9:939149. PMC9513042, F10

Hypothetical mechanisms by which the Nrf2/ARE signaling pathway prevents renal tubular cell injury by decreasing mitochondrial ROS production, preserving mitochondrial function, and ameliorating cytoskeletal damage and cell apoptosis under high lipid conditions. PA exposure induces an abnormal accumulation of lipids, which may induce mitochondrial injury accompanied by a reduction in ΔΨm, fragmented mitochondrial accumulation, and mitochondrial apoptotic pathway activation, which eventually leads to cell apoptosis. Mitochondria are the major source of intracellular ROS production and are also vulnerable to ROS, and mitochondrial damage can lead to excessive mtROS generation, which can induce cytoskeletal damage or further promote mitochondrial injury and apoptosis. The Nrf2/ARE signaling pathway is activated to reduce mtROS production, subsequently protecting against damaged mitochondria and attenuating cytoskeletal damage and cell apoptosis, thereby attenuating hyperlipidemia-induced tubular injury.
